Pathway figure: Ubiquitin (Ub)-mediated pathways of growth factor receptor (GFR) downregulation
Paper: The role of the ubiquitination–proteasome pathway in breast cancer: Ubiquitin mediated degradation of growth factor receptors in the pathogenesis and treatment of cancer. Stan Lipkowitz. Breast Cancer Res. 2003;5(1):8-15. PMC154127, F1

Caption: Ubiquitin (Ub)-mediated pathways of growth factor receptor (GFR) downregulation. There are two ubiquitin-mediated pathways of GFR degradation: ligand-dependent degradation (shown to the right) and ligand-independent degradation (shown to the left). Ligand-dependent degradation: upon ligand-induced activation of the mature GFR, Cbl proteins are recruited to the GFR and mediate ubiquitination, internalization, and degradation of the GFR (see text for details). Cin85, endophillins (End), and Eps 15 are involved in the internalization of the GFR. Regulatory proteins include protein kinase C (PKC) and Sprouty (spty). Ligand-independent degradation: a complex of protein chaperones (the stabilizing chaperone complex), including heat shock protein (Hsp)90, associates with both the nascent GFR in the endoplasmic reticulum and the mature GFR on the cell membrane and helps stabilize the protein. Drugs such as the benzoquinone ansamycins or tyrosine kinase inhibitor (TKIs) induce a change in the chaperone complex composition to one that favors degradation of the bound proteins (the degrading chaperone complex). The altered chaperone complex recruits an E3 ligase, which ubiquitinates the bound proteins, which in turn leads to their degradation by the proteasome (see text for details). E3 proteins are shown in green. The red color indicates current or potential agents that might enhance receptor degradation and thus be of clinical utility as treatment for cancer. E2, ubiquitin conjugation enzyme.
